CLK1 (CDC like kinase 1)
Homo sapiens, iPTMnet

Substrates (phosphorylation sites) (3):
- PTPN1 (protein tyrosine phosphatase non-receptor type 1): S242 (HPRD); S243 (HPRD); S50 (HPRD); S242 (neXtProt); S243 (neXtProt); S50 (neXtProt); S50 (SIGNOR); S242 (UniProt); S243 (UniProt); S50 (UniProt); PMID 10480872, 11579209, 18691976
- ABL1 (ABL proto-oncogene 1, non-receptor tyrosine kinase): T735 (neXtProt); T735 (SIGNOR); PMID 18794806
- RBM17 (RNA binding motif protein 17): S202 (neXtProt); S204 (neXtProt); S222 (neXtProt); S266 (neXtProt); S288 (neXtProt); S291 (neXtProt); S48 (neXtProt); S62 (neXtProt); PMID 23519612
